Reaction: 2 H(+) (MNXM1) + AMP (MNXM728294) + [L-Glutamate:ammonia ligase (ADP-forming)] (MNXM96102) = Adenylyl-[L-glutamate:ammonia ligase (ADP-forming)] (MNXM728693) + H2O (WATER)
Mass and charge balanced.
Compounds:
- H(+) (MNXM1; mnx:PROTON), H, charge 1, SMILES [H+]
- AMP (MNXM728294; chebi:456215), C10H12N5O7P, charge -2, SMILES NC1=NC=NC2=C1N=CN2[C@@H]1O[C@H](COP(=O)([O-])[O-])[C@@H](O)[C@H]1O
- [L-Glutamate:ammonia ligase (ADP-forming)] (MNXM96102; keggC:C01281), C10H10N2O3*2, charge 0, SMILES [*]NC(=O)[C@H](CC1=CC=C(O)C=C1)NC([*])=O
- Adenylyl-[L-glutamate:ammonia ligase (ADP-forming)] (MNXM728693; keggC:C01299), C20H22N7O9P*2, charge 0, SMILES [*]NC(=O)[C@H](CC1=CC=C(OP(=O)(O)OC[C@H]2O[C@@H](N3C=NC4=C(N)N=CN=C43)[C@H](O)[C@@H]2O)C=C1)NC([*])=O
- H2O (WATER; mnx:WATER), H2O, charge 0, SMILES [H]O[H]

The same reaction in each source database:
- ModelSEED: H2O + Adenylyl-[L-glutamate:ammonia ligase (ADP-forming)] = AMP + H+ + [L-Glutamate:ammonia ligase (ADP-forming)]

Names: Adenylyl-[L-glutamate:ammonia ligase (ADP-forming)] adenylylhydrolase; Adenylyl-[L-glutamate:ammonia ligase (ADP-forming)]; R03474; adenylylhydrolase
EC numbers: 3.1.4.15 (Transferred entry: 2.7.7.89)
Source identifiers: ModelSEED rxn06391
MetaNetX MNXR135232
